Enzyme: alpha-longipinene synthase
EC 4.2.3.80
Class: Lyases > Carbon-oxygen lyases > Acting on phosphates
Systematic name: (2E,6E)-farnesyl-diphosphate diphosphate-lyase (alpha-longipinene-forming)

Reaction:
  (2E,6E)-farnesyl diphosphate = alpha-longipinene + diphosphate

Reactions in KEGG:
  trans,trans-Farnesyl diphosphate <=> alpha-Longipinene + Diphosphate (R10726)

Substrates:
  (2E,6E)-farnesyl diphosphate

Products:
  alpha-longipinene; diphosphate

Comment:
  The enzyme from Norway spruce produces longifolene as the main product (cf. EC 4.2.3.58, longifolene synthase). alpha-Longipinene constitutes about 15% of the total products.

Orthologs:
  longifolene/alpha-longipinene synthase (TPS-LON, K14185)

History:
  EC 4.2.3.80 created 2011

References:
  Martin DM et al. Functional characterization of nine Norway Spruce TPS genes and evolution of gymnosperm terpene synthases of the TPS-d subfamily. Plant Physiol 135:1908-27 (2004) PMID:15310829
  Kopke D et al. Does egg deposition by herbivorous pine sawflies affect transcription of sesquiterpene synthases in pine? Planta 228:427-38 (2008) PMID:18493792
